Curated chemical-gene interactions, Comparative Toxicogenomics Database
Organism: Pimephales promelas

Effects on cell and tissue processes:
- [N-(1,3-dimethylbutyl)-N'-phenyl-p-phenylenediamine quinone affects choline metabolic process] which results in decreased abundance of the compound, in Gills (PMID 37451416)
- [N-(1,3-dimethylbutyl)-N'-phenyl-p-phenylenediamine quinone affects choline metabolic process] which results in increased abundance of the compound, in Liver (PMID 37451416)

Compound: Choline (MeSH D002794)
